RHEA:54712: protein N-terminal methyltransferase

Enzyme classification: EC 2.1.1.244, protein N-terminal methyltransferase
Equation: N-terminal L-alanyl-L-prolyl-L-lysyl-[protein] + 3 S-adenosyl-L-methionine = N-terminal N,N,N-trimethyl-L-alanyl-L-prolyl-L-lysyl-[protein] + 3 S-adenosyl-L-homocysteine + 3 H(+)
Left side:
- N-terminal L-alanyl-L-prolyl-L-lysyl-[protein]: GENERIC:13785; reactive part N-terminal L-alanine-L-proline-L-lysine residue (CHEBI:138057)
- 3 x S-adenosyl-L-methionine [S-adenosyl-L-methionine zwitterion]: CHEBI:59789; formula C15H23N6O5S, charge 1; SMILES C[S+](CC[C@H]([NH3+])C(=O)[O-])C[C@H]1O[C@@H](n2cnc3c(N)ncnc32)[C@H](O)[C@@H]1O
Right side:
- N-terminal N,N,N-trimethyl-L-alanyl-L-prolyl-L-lysyl-[protein]: GENERIC:13971; reactive part N-terminal N,N,N-trimethyl-L-alanyl-L-prolyl-L-lysine residue (CHEBI:138315)
- 3 x S-adenosyl-L-homocysteine [S-adenosyl-L-homocysteine zwitterion]: CHEBI:57856; formula C14H20N6O5S, charge 0; SMILES Nc1ncnc2c1ncn2[C@@H]1O[C@H](CSCC[C@H]([NH3+])C(=O)[O-])[C@@H](O)[C@H]1O
- 3 x H(+) [hydron]: CHEBI:15378; formula H, charge 1; SMILES [H+]
Reaction SMILES (left to right): *C(=O)[C@H](CCCC[NH3+])NC(=O)[C@@H]1CCCN1C(=O)[C@H](C)[NH3+].C[S+](CC[C@H]([NH3+])C(=O)[O-])C[C@H]1O[C@@H](N2C=NC3=C2N=CN=C3N)[C@H](O)[C@@H]1O.C[S+](CC[C@H]([NH3+])C(=O)[O-])C[C@H]1O[C@@H](N2C=NC3=C2N=CN=C3N)[C@H](O)[C@@H]1O.C[S+](CC[C@H]([NH3+])C(=O)[O-])C[C@H]1O[C@@H](N2C=NC3=C2N=CN=C3N)[C@H](O)[C@@H]1O>>*C(=O)[C@H](CCCC[NH3+])NC(=O)[C@@H]1CCCN1C(=O)[C@H](C)[N+](C)(C)C.NC1=NC=NC2=C1N=CN2[C@@H]1O[C@H](CSCC[C@H]([NH3+])C(=O)[O-])[C@@H](O)[C@H]1O.NC1=NC=NC2=C1N=CN2[C@@H]1O[C@H](CSCC[C@H]([NH3+])C(=O)[O-])[C@@H](O)[C@H]1O.NC1=NC=NC2=C1N=CN2[C@@H]1O[C@H](CSCC[C@H]([NH3+])C(=O)[O-])[C@@H](O)[C@H]1O.[H+].[H+].[H+]
Status: approved, chemically balanced.
Cross-references: MetaCyc RXN-13225
Comment: Multi-step reaction: RHEA:54096 + RHEA:54704 + RHEA:54708

Enzymes curated in Swiss-Prot (18 proteins, 17 organisms):
- Homo sapiens (Human): NTMT1, N-terminal Xaa-Pro-Lys N-methyltransferase 1 (Q9BV86; experimental; PMID:20668449, PMID:26543159)
- Mus musculus (Mouse): Ntmt1, N-terminal Xaa-Pro-Lys N-methyltransferase 1 (Q8R2U4; experimental; PMID:20668449)
- Ailuropoda melanoleuca (Giant panda): NTMT1, N-terminal Xaa-Pro-Lys N-methyltransferase 1 (D2H163; by similarity)
- Arabidopsis thaliana (Mouse-ear cress): At5g44450, Alpha N-terminal protein methyltransferase 1 (Q5PP70)
- Bos taurus (Bovine): NTMT1, N-terminal Xaa-Pro-Lys N-methyltransferase 1 (Q2T9N3; by similarity)
- Caenorhabditis briggsae: homt-1, Alpha N-terminal protein methyltransferase 1 (A8WVR2)
- Caenorhabditis elegans: homt-1, Alpha N-terminal protein methyltransferase 1 (Q9N4D9; by similarity)
- Danio rerio (Zebrafish) (Brachydanio rerio): ntmt1, N-terminal Xaa-Pro-Lys N-methyltransferase 1 (Q6NWX7; by similarity)
- Dictyostelium discoideum (Social amoeba): DDB_G0269658, Alpha N-terminal protein methyltransferase 1 (Q55DH6)
- Drosophila melanogaster (Fruit fly): Ntmt, Alpha N-terminal protein methyltransferase 1 (Q6NN40)
- Oryza sativa subsp. indica (Rice): OsI_13745, Alpha N-terminal protein methyltransferase 1 (A2XMJ1)
- Oryza sativa subsp. japonica (Rice): Os03g0780900, Alpha N-terminal protein methyltransferase 1 (Q10CT5)
- Rattus norvegicus (Rat): Ntmt1, N-terminal Xaa-Pro-Lys N-methyltransferase 1 (Q5BJX0; by similarity)
- Saccharomyces cerevisiae (strain ATCC 204508 / S288c) (Baker's yeast): TAE1, Alpha N-terminal protein methyltransferase 1 (P38340)
- Schizosaccharomyces pombe (strain 972 / ATCC 24843) (Fission yeast): tae1, Alpha N-terminal protein methyltransferase 1 (O13748)
- Xenopus laevis (African clawed frog): ntmt1-a, N-terminal Xaa-Pro-Lys N-methyltransferase 1-A (Q4KL94; by similarity); ntmt1-b, N-terminal Xaa-Pro-Lys N-methyltransferase 1-B (Q4KLE6; by similarity)
- Xenopus tropicalis (Western clawed frog) (Silurana tropicalis): ntmt1, N-terminal Xaa-Pro-Lys N-methyltransferase 1 (B1H2P7; by similarity)

Literature: PMID:20668449, PMID:26543159
